Reactions of EC class 4.2.3 outside named pathways (BKMS-react) (part 1 of 2)

- ent-pimara-9(11),15-diene synthase (EC 4.2.3.31): ent-copalyl diphosphate = ent-pimara-9(11),15-diene + diphosphate
   note: natural substrates
   ids: MetaCyc RXN-9299; BRENDA BR48891
- (Z)-gamma-bisabolene synthase (EC 4.2.3.40): (2E,6E)-farnesyl diphosphate = (Z)-gamma-bisabolene + diphosphate
   note: natural substrates
   ids: MetaCyc RXN-10005; BRENDA BR49019
- elisabethatriene synthase (EC 4.2.3.41): geranylgeranyl diphosphate = elisabethatriene + diphosphate
   note: natural substrates
   ids: MetaCyc RXN-10630; BRENDA BR49048
- phyllocladan-16alpha-ol synthase (EC 4.2.3.45): (+)-copalyl diphosphate + H2O = phyllocladan-16alpha-ol + diphosphate
   note: natural substrates
   ids: MetaCyc RXN-10775; BRENDA BR49129
- (-)-drimenol synthase (EC 4.2.3.194): (2E,6E)-farnesyl diphosphate + H2O = (-)-drimenol + diphosphate
   note: natural substrates
   ids: MetaCyc RXN-11900; BRENDA BR49426
-  (EC 4.2.3); (+)-2-epi-prezizaene synthase (EC 4.2.3.B17): (2Z,6E)-farnesyl diphosphate = (+)-2-epi-prezizaene + diphosphate
   note: This enzyme, characterized from tobacco, is capable of catalysing both cisoid and transoid cyclization pathways |CITS: [20175559]|. When acting on (2E,6E)-farnesyl diphosphate, the enzyme produces |FRAME: ARISTOLOCHENE| as the major product, via the transoid pathway (|FRAME: ARISTOLOCHENE-SYNTHASE-RXN "EC 4.2.3.9, aristolochene synthase"|). When acting on (2Z,6E)-farnesyl-diphosphate, the enzyme produces several products via the cisoid pathway, the major ones being |FRAME: CPD-13069| (44%), |FRAME: CPD-8776| (21.5%) (cf. |FRAME: RXN-8585 "EC 4.2.3.ao"|) and |FRAME: CPD-11392| (15.5%) (cf. |FRAME: RXN-10598 "EC 4.2.3.ap"|) |CITS: [20201526]|. ; natural substrates
   ids: MetaCyc RXN-12117; BRENDA BR49508
- (-)-gamma-cadinene synthase [(2Z,6E)-farnesyl diphosphate cyclizing] (EC 4.2.3.62): (2Z,6E)-farnesyl diphosphate = (-)-gamma-cadinene + diphosphate
   note: natural substrates
   ids: MetaCyc RXN-11906; BRENDA BR49544
- (+)-cubenene synthase (EC 4.2.3.63): (2E,6E)-farnesyl diphosphate = (+)-cubenene + diphosphate
   note: natural substrates
   ids: MetaCyc RXN-11905; BRENDA BR49545
- (+)-epicubenol synthase (EC 4.2.3.64): (2E,6E)-farnesyl diphosphate + H2O = (+)-epicubenol + diphosphate
   note: natural substrates
   ids: MetaCyc RXN-11904; BRENDA BR49546
- zingiberene synthase (EC 4.2.3.65): (2E,6E)-farnesyl diphosphate = zingiberene + diphosphate
   note: natural substrates
   ids: MetaCyc RXN-8425; BRENDA BR49547
- (+)-alpha-barbatene synthase (EC 4.2.3.69): (2E,6E)-farnesyl diphosphate = (+)-alpha-barbatene + diphosphate
   note: natural substrates
   ids: MetaCyc RXN-8417; BRENDA BR49552
- alpha-gurjunene synthase (EC 4.2.3.72): (2E,6E)-farnesyl diphosphate = (-)-alpha-gurjunene + diphosphate
   note: natural substrates
   ids: MetaCyc RXN-11910; BRENDA BR49555,BS444073
- beta-chamigrene synthase (EC 4.2.3.78): (2E,6E)-farnesyl diphosphate = (+)-beta-chamigrene + diphosphate
   note: natural substrates
   ids: MetaCyc RXN-8424; BRENDA BR49778
- thujopsene synthase (EC 4.2.3.79): (2E,6E)-farnesyl diphosphate = (+)-thujopsene + diphosphate
   note: natural substrates
   ids: MetaCyc RXN-8418; BRENDA BR49779
- alpha-guaiene synthase (EC 4.2.3.87): (2E,6E)-farnesyl diphosphate = alpha-guaiene + diphosphate
   note: natural substrates
   ids: MetaCyc RXN-8556; BRENDA BR49843
- viridiflorene synthase (EC 4.2.3.88): (2E,6E)-farnesyl diphosphate = viridiflorene + diphosphate
   note: natural substrates
   ids: MetaCyc RXN-12823; BRENDA BR49844
- (+)-beta-caryophyllene synthase (EC 4.2.3.89): (2E,6E)-farnesyl diphosphate = (+)-beta-caryophyllene + diphosphate
   note: natural substrates
   ids: MetaCyc RXN-12774; BRENDA BR49845
- cubebol synthase (EC 4.2.3.91): (2E,6E)-farnesyl diphosphate + H2O = cubebol + diphosphate
   note: natural substrates
   ids: MetaCyc RXN-12829; SABIO-RK 15975; BRENDA BR49847
- (+)-gamma-cadinene synthase (EC 4.2.3.92): (2E,6E)-farnesyl diphosphate = (+)-gamma-cadinene + diphosphate
   note: natural substrates
   ids: MetaCyc RXN-8588; BRENDA BR49848
- delta-guaiene synthase (EC 4.2.3.93): (2E,6E)-farnesyl diphosphate = delta-guaiene + diphosphate
   note: natural substrates
   ids: MetaCyc RXN-12822; BRENDA BR49849
- (+)-T-muurolol synthase (EC 4.2.3.98): (2E,6E)-farnesyl diphosphate + H2O = (+)-T-muurolol + diphosphate
   note: natural substrates
   ids: MetaCyc RXN-12833; BRENDA BR49935
- labdatriene synthase (EC 4.2.3.99): 9alpha-copalyl diphosphate = (12E)-9alpha-labda-8(17),12,14-triene + diphosphate
   note: natural substrates
   ids: MetaCyc RXN-12834; BRENDA BR49936,BS417689
-  (EC 4.2.3); ent-kaurene synthase (EC 4.2.3.19); isopimaradiene synthase (EC 4.2.3.B25): copalyl diphosphate = isopimara-8(14),15-diene + diphosphate
   note: The enzyme from rice (|FRAME: TAX-4530|), expressed in Escherichia coli, produces exclusively |FRAME: CPD-13869| from |FRAME: CPD-4750|. With |FRAME: CPD-8719| as substrate |FRAME: CPD-9907| is produced (c.f. |FRAME: RXN-9291 "EC 4.2.3.34, stemod-13(17)-ene synthase"|); natural substrates
   ids: MetaCyc RXN-12835; BRENDA BR49937
-  (EC 4.2.3); labda-7,13(16),14-triene synthase (EC 4.2.3.192); sclarene synthase (EC 4.2.3.B26): (+)-copalyl diphosphate = sclarene + diphosphate
   note: Requires Mg2+ for activity.; natural substrates
   ids: MetaCyc RXN-12984; BRENDA BR49938
-  (EC 4.2.3); (Z)-biformene synthase (EC 4.2.3.B29): (-)-ent-copalyl diphosphate = (Z)-biformene + diphosphate
   note: Requires Mg2+ for activity.; natural substrates
   ids: MetaCyc RXN-12985; BRENDA BR49941
- (+)-copalol synthase (EC 4.2.3.B30): (+)-copalyl diphosphate + H2O = (+)-copalol + diphosphate
   note: natural substrates
   ids: MetaCyc RXN-12986; BRENDA BR49942
-  (EC 4.2.3); manool synthase (EC 4.2.3.B31): (+)-copalyl diphosphate + H2O = manool + diphosphate
   note: natural substrates
   ids: MetaCyc RXN-12987; BRENDA BR49943
-  (EC 4.2.3); 13-epi-manool synthase (EC 4.2.3.B32): (+)-copalyl diphosphate + H2O = 13-epi-manool + diphosphate
   note: natural substrates
   ids: MetaCyc RXN-12988; BRENDA BR49944
- (-)-ent-copalol synthase (EC 4.2.3.B33): (-)-ent-copalyl diphosphate + H2O = (-)-ent-copalol + diphosphate
   note: natural substrates
   ids: MetaCyc RXN-12995; BRENDA BR49945
-  (EC 4.2.3); ent-manool synthase (EC 4.2.3.B34): (-)-ent-copalyl diphosphate + H2O = ent-manool + diphosphate
   note: natural substrates
   ids: MetaCyc RXN-12996; BRENDA BR49946
-  (EC 4.2.3); syn-copalol synthase (EC 4.2.3.B35): syn-copalyl diphosphate + H2O = syn-copalol + diphosphate
   note: natural substrates
   ids: MetaCyc RXN-12999; BRENDA BR49947
-  (EC 4.2.3); (13S)-vitexifolin A synthase (EC 4.2.3.B36): syn-copalyl diphosphate + H2O = (13S)-vitexifolin A + diphosphate
   note: natural substrates
   ids: MetaCyc RXN-13000; BRENDA BR49948
- beta-sesquiphellandrene synthase (EC 4.2.3.123): (2E,6E)-farnesyl diphosphate = beta-sesquiphellandrene + diphosphate
   note: natural substrates
   ids: MetaCyc RXN-8430; BRENDA BR49949
- cembrene A synthase (EC 4.2.3.150); neocembrene synthase (EC 4.2.3.B23): geranylgeranyl diphosphate = neocembrene + diphosphate
   note: natural substrates
   ids: MetaCyc RXN-15707; BRENDA BR49955,BS444332
- (-)-alpha-cuprenene synthase (EC 4.2.3.95): (2E,6E)-farnesyl diphosphate = (-)-alpha-cuprenene + diphosphate
   note: natural substrates
   ids: MetaCyc RXN-8426; SABIO-RK 15976; BRENDA BR49992
- avermitilol synthase (EC 4.2.3.96): (2E,6E)-farnesyl diphosphate + H2O = avermitilol + diphosphate
   note: natural substrates
   ids: MetaCyc RXN-12831; BRENDA BR49993
- bicyclogermacrene synthase (EC 4.2.3.100): (2E,6E)-farnesyl diphosphate = bicyclogermacrene + diphosphate
   note: natural substrates
   ids: MetaCyc RXN-12836; BRENDA BR49994
- 7-epi-sesquithujene synthase (EC 4.2.3.101); sesquithujene synthase (EC 4.2.3.102): (2E,6E)-farnesyl diphosphate = 7-epi-sesquithujene + diphosphate
   note: natural substrates
   ids: MetaCyc RXN-12837,RXN-12838; BRENDA BR49995,BR49996
- (+)-sabinene synthase (EC 4.2.3.110): geranyl diphosphate = (+)-sabinene + diphosphate
   note: natural substrates
   ids: MetaCyc RXN-12982; SABIO-RK 14100; BRENDA BR50073
- (+)-alpha-terpineol synthase (EC 4.2.3.112): geranyl diphosphate + H2O = (+)-alpha-terpineol + diphosphate
   note: natural substrates
   ids: MetaCyc RXN-12983; BRENDA BR50075
- gamma-terpinene synthase (EC 4.2.3.114): geranyl diphosphate = gamma-terpinene + diphosphate
   note: natural substrates
   ids: MetaCyc RXN-8547; BRENDA BR50077
- alpha-terpinene synthase (EC 4.2.3.115): geranyl diphosphate = alpha-terpinene + diphosphate
   note: natural substrates
   ids: MetaCyc RXN-8546; BRENDA BR50078
- (+)-alpha-pinene synthase (EC 4.2.3.121); (R)-limonene synthase (EC 4.2.3.20): geranyl diphosphate = (+)-alpha-pinene + diphosphate
   note: natural substrates
   ids: MetaCyc RXN-8563; BRENDA BR50084
- (+)-beta-pinene synthase (EC 4.2.3.122): geranyl diphosphate = (+)-beta-pinene + diphosphate
   note: natural substrates
   ids: MetaCyc RXN-8564; BRENDA BR50085
- beta-copaene synthase (EC 4.2.3.127): (2E,6E)-farnesyl diphosphate = beta-copaene + diphosphate
   note: natural substrates
   ids: MetaCyc RXN-8551; BRENDA BR50125
- (+)-sativene synthase (EC 4.2.3.129): (2E,6E)-farnesyl diphosphate = (+)-sativene + diphosphate
   note: natural substrates
   ids: MetaCyc RXN-8601; BRENDA BR50127
- tetraprenyl-beta-curcumene synthase (EC 4.2.3.130): all-trans-heptaprenyl diphosphate = tetraprenyl-beta-curcumene + diphosphate
   note: natural substrates
   ids: MetaCyc RXN-13337; BRENDA BR50128
- alpha-copaene synthase (EC 4.2.3.133): (2E,6E)-farnesyl diphosphate = (-)-alpha-copaene + diphosphate
   note: natural substrates
   ids: MetaCyc RXN-8416; BRENDA BR50208
- tetraprenyl-beta-curcumene synthase (EC 4.2.3.130): sporulenol = tetraprenyl-beta-curcumene + H2O
   note: natural substrates
   ids: MetaCyc RXN-13335; BRENDA BR50330
- 5-phosphonooxy-L-lysine phospho-lyase (EC 4.2.3.134): (5R)-5-phosphooxy-L-lysine + H2O = (S)-2-amino-6-oxohexanoate + NH3 + phosphate
   note: natural substrates
   ids: MetaCyc RXN-13609; BRENDA BR50331
- alpha-isocomene synthase (EC 4.2.3.136): (2E,6E)-farnesyl diphosphate = (-)-alpha-isocomene + diphosphate
   note: natural substrates
   ids: MetaCyc RXN-13762; BRENDA BR50333
- (E)-2-epi-beta-caryophyllene synthase (EC 4.2.3.137): (2E,6E)-farnesyl diphosphate = (E)-2-epi-beta-caryophyllene + diphosphate
   note: natural substrates
   ids: MetaCyc RXN-13763; BRENDA BR50334
- (+)-epi-alpha-bisabolol synthase (EC 4.2.3.138): (2E,6E)-farnesyl diphosphate + H2O = (+)-epi-alpha-bisabolol + diphosphate
   note: natural substrates
   ids: MetaCyc RXN-13764; BRENDA BR50335
-  valerena-4,7(11)-diene synthase (EC 4.2.3.139): (2E,6E)-farnesyl diphosphate = valerena-4,7(11)-diene + diphosphate
   note: natural substrates
   ids: MetaCyc RXN-13769; BRENDA BR50336
- 7-epizingiberene synthase [(2Z,6Z)-farnesyl diphosphate cyclizing] (EC 4.2.3.142): (2Z,6Z)-farnesyl diphosphate = 7-epizingiberene + diphosphate
   note: natural substrates
   ids: MetaCyc RXN-14015; BRENDA BR50479
- kunzeaol synthase (EC 4.2.3.143): (2E,6E)-farnesyl diphosphate + H2O = kunzeaol + diphosphate
   note: natural substrates
   ids: MetaCyc RXN-14375; BRENDA BR50553
- cembrene C synthase (EC 4.2.3.148): geranylgeranyl diphosphate = cembrene C + diphosphate
   note: natural substrates
   ids: MetaCyc RXN-15705; BRENDA BR51195
- nephthenol synthase (EC 4.2.3.149): geranylgeranyl diphosphate + H2O = (R)-nephthenol + diphosphate
   note: natural substrates
   ids: MetaCyc RXN-15706; BRENDA BR51196
- pentamethylcyclopentadecatrienol synthase (EC 4.2.3.151): geranylgeranyl diphosphate + H2O = (1S,4E,8E,12E)-2,2,5,9,13-pentamethylcyclopentadeca-4,8,12-trien-1-ol + diphosphate
   note: natural substrates
   ids: MetaCyc RXN-15708; BRENDA BR51198
- 2-epi-valiolone synthase (EC 4.2.3.155): D-sedoheptulose 7-phosphate = 2-epi-valiolone + phosphate
   note: natural substrates
   ids: MetaCyc RXN-17373; BRENDA BR51721
- (+)-isoafricanol synthase (EC 4.2.3.157): (2E,6E)-farnesyl diphosphate + H2O = (+)-isoafricanol + diphosphate
   note: natural substrates
   ids: MetaCyc RXN-18784; BRENDA BR52101
- (-)-spiroviolene synthase (EC 4.2.3.158): geranylgeranyl diphosphate = (-)-spiroviolene + diphosphate
   note: natural substrates
   ids: MetaCyc RXN-18785; BRENDA BR52102
- tsukubadiene synthase (EC 4.2.3.159): geranylgeranyl diphosphate = tsukubadiene + diphosphate
   note: natural substrates
   ids: MetaCyc RXN-18786; BRENDA BR52103
- (+)-eremophilene synthase (EC 4.2.3.164);  (EC 4.2.3.ek): (2E,6E)-farnesyl diphosphate = (+)-eremophilene + diphosphate
   note: natural substrates
   ids: MetaCyc RXN-18791; BRENDA BR52104
- (1R,4R,5S)-(-)-guaia-6,10(14)-diene synthase (EC 4.2.3.165): (2E,6E)-farnesyl diphosphate = (1R,4R,5S)-(-)-guaia-6,10(14)-diene + diphosphate
   note: natural substrates
   ids: MetaCyc RXN-18792; BRENDA BR52105
- (+)-corvol ether B synthase (EC 4.2.3.163): (2E,6E)-farnesyl diphosphate + H2O = (+)-corvol ether B + diphosphate
   note: natural substrates
   ids: MetaCyc RXN-18790; BRENDA BR52106
- 4-epi-cubebol synthase (EC 4.2.3.170): (2E,6E)-farnesyl diphosphate + H2O = 4-epi-cubebol + diphosphate
   note: natural substrates
   ids: MetaCyc RXN-18824; BRENDA BR52107
- 7-epi-alpha-eudesmol synthase (EC 4.2.3.169): (2E,6E)-farnesyl diphosphate + H2O = 7-epi-alpha-eudesmol + diphosphate
   note: natural substrates
   ids: MetaCyc RXN-18823; BRENDA BR52108
- (+)-corvol ether A synthase (EC 4.2.3.171): trans,trans-Farnesyl diphosphate + H2O <=> (+)-Corvol ether A + Diphosphate
   note: natural substrates
   ids: MetaCyc RXN-18825; BRENDA BR52109
- dolabella-3,7-dien-18-ol synthase (EC 4.2.3.167): geranylgeranyl diphosphate + H2O = (3E,7E)-dolabella-3,7-dien-18-ol + diphosphate
   note: natural substrates
   ids: MetaCyc RXN-18811; BRENDA BR52197
- dolathalia-3,7,11-triene synthase (EC 4.2.3.168): geranylgeranyl diphosphate = (3E,7E)-dolathalia-3,7,11-triene + diphosphate
   note: natural substrates
   ids: MetaCyc RXN-18812; BRENDA BR52198
- 10-epi-juneol synthase (EC 4.2.3.172); tau-cadinol synthase (EC 4.2.3.173): (2E,6E)-farnesyl diphosphate + H2O = 10-epi-juneol + diphosphate
   note: natural substrates
   ids: MetaCyc RXN-18826,RXN-18827; BRENDA BR52199,BS440023
- (2E,6E)-hedycaryol synthase (EC 4.2.3.174): (2E,6E)-farnesyl diphosphate + H2O = (2E,6E)-hedycaryol + diphosphate
   note: natural substrates
   ids: MetaCyc RXN-18832; BRENDA BR52201
- sesterfisherol synthase (EC 4.2.3.176): (2E,6E,10E,14E)-geranylfarnesyl diphosphate + H2O = sesterfisherol + diphosphate
   note: natural substrates
   ids: MetaCyc RXN-18855; BRENDA BR52202
- beta-thujene synthase (EC 4.2.3.177): geranyl diphosphate = beta-thujene + diphosphate
   note: natural substrates
   ids: MetaCyc RXN-18863; BRENDA BR52203
- guaia-4,6-diene synthase (EC 4.2.3.179): (2E,6E)-farnesyl diphosphate = guaia-4,6-diene + diphosphate
   note: natural substrates
   ids: MetaCyc RXN-18864; BRENDA BR52205
- pseudolaratriene synthase (EC 4.2.3.180): geranylgeranyl diphosphate = pseudolaratriene + diphosphate
   note: natural substrates
   ids: MetaCyc RXN-18885; BRENDA BR52206
- selina-4(15),7(11)-diene synthase (EC 4.2.3.181): (2E,6E)-farnesyl diphosphate = selina-4(15),7(11)-diene + diphosphate
   note: natural substrates
   ids: MetaCyc RXN-18886; BRENDA BR52207
- pristinol synthase (EC 4.2.3.182): (2E,6E)-farnesyl diphosphate + H2O = (+)-(2S,3R,9R)-pristinol + diphosphate
   note: natural substrates
   ids: MetaCyc RXN-18887; BRENDA BR52208
- nezukol synthase (EC 4.2.3.183): (+)-copalyl diphosphate + H2O = nezukol + diphosphate
   note: natural substrates
   ids: MetaCyc RXN-18888; BRENDA BR52209
- 5-hydroxy-alpha-gurjunene synthase (EC 4.2.3.184): (2E,6E)-farnesyl diphosphate + H2O = 5-hydroxy-alpha-gurjunene + diphosphate
   note: natural substrates
   ids: MetaCyc RXN-18889; BRENDA BR52210
- ent-atiserene synthase (EC 4.2.3.185): ent-copalyl diphosphate = ent-atiserene + diphosphate
   note: natural substrates
   ids: MetaCyc RXN-18890; BRENDA BR52211
- ent-13-epi-manoyl oxide synthase (EC 4.2.3.186): ent-8alpha-hydroxylabd-13-en-15-yl diphosphate = ent-13-epi-manoyl oxide + diphosphate
   note: natural substrates
   ids: MetaCyc RXN-18892; BRENDA BR52212
- (2Z,6E)-hedycaryol synthase (EC 4.2.3.187): (2E,6E)-farnesyl diphosphate + H2O = (2Z,6E)-hedycaryol + diphosphate
   note: natural substrates
   ids: MetaCyc RXN-18944; BRENDA BR52213
- beta-geranylfarnesene synthase (EC 4.2.3.188): all-trans-geranylfarnesyl diphosphate = beta-geranylfarnesene + diphosphate
   note: natural substrates
   ids: MetaCyc RXN-18978; BRENDA BR52214
- beta-geranylfarnesene synthase (EC 4.2.3.188): all-trans-hexaprenyl diphosphate = beta-hexaprene + diphosphate
   note: natural substrates
   ids: MetaCyc RXN-18979; BRENDA BR52215
- beta-geranylfarnesene synthase (EC 4.2.3.188): all-trans-heptaprenyl diphosphate = beta-heptaprene + diphosphate
   note: natural substrates
   ids: MetaCyc RXN-18980; BRENDA BR52216
- cycloaraneosene synthase (EC 4.2.3.191): geranylgeranyl diphosphate = cycloaraneosene + diphosphate
   note: natural substrates
   ids: MetaCyc RXN-18981; BRENDA BR52219
- labda-7,13(16),14-triene synthase (EC 4.2.3.192): labda-7,13-dienyl diphosphate = labda-7,13(16),14-triene + diphosphate
   note: natural substrates
   ids: MetaCyc RXN-18983; BRENDA BR52220,BS440309
- (12E)-labda-8(17),12,14-triene synthase (EC 4.2.3.193): (+)-copalyl diphosphate = (12E)-labda-8(17),12,14-triene + diphosphate
   note: natural substrates
   ids: MetaCyc RXN-18984; BRENDA BR52221
- (13E)-labda-7,13-dien-15-yl diphosphate synthase (EC 4.2.3.B67): geranylgeranyl diphosphate = (13E)-labda-7,13-dien-15-yl diphosphate
   note: natural substrates
   ids: MetaCyc RXN-14242; BRENDA BR52230
- rhizathalene A synthase (EC 4.2.3.195): geranylgeranyl diphosphate = rhizathalene A + diphosphate
   note: natural substrates
   ids: MetaCyc RXN-19235; BRENDA BR52271
- eudesmane-5,11-diol synthase (EC 4.2.3.197): (2E,6E)-farnesyl diphosphate + 2 H2O = 7-epi-ent-eudesmane-5,11-diol + diphosphate
   note: natural substrates
   ids: MetaCyc RXN-20043; BRENDA BR52594
- (-)-5-epieremophilene synthase (EC 4.2.3.199): (2E,6E)-farnesyl-diphosphate = (-)-5-epieremophilene + diphosphate
   note: natural substrates
   ids: MetaCyc RXN-20044; BRENDA BR52596
- beta-pinacene synthase (EC 4.2.3.200): geranylgeranyl diphosphate = beta-pinacene + diphosphate
   note: natural substrates
   ids: MetaCyc RXN-20045; BRENDA BR52597
- (2S,3R,6S,9S)-(-)-protoillud-7-ene synthase (EC 4.2.3.160): (2E,6E)-farnesyl diphosphate = (2S,3R,6S,9S)-(-)-protoillud-7-ene + diphosphate
   note: natural substrates
   ids: MetaCyc RXN-18787; BRENDA BR52620
- (3S)-(+)-asterisca-2(9),6-diene synthase (EC 4.2.3.161): (2E,6E)-farnesyl diphosphate = (3S)-(+)-asterisca-2(9),6-diene + diphosphate
   note: natural substrates
   ids: MetaCyc RXN-18788; BRENDA BR52621
- (-)-alpha-amorphene synthase (EC 4.2.3.162): (2E,6E)-farnesyl diphosphate = (-)-alpha-amorphene + diphosphate
   note: natural substrates
   ids: MetaCyc RXN-18789; BRENDA BR52622
- (+)-(1E,4E,6S,7R)-germacra-1(10),4-dien-6-ol synthase (EC 4.2.3.166): (2E,6E)-farnesyl diphosphate + H2O = (+)-(1E,4E,6S,7R)-germacra-1(10),4-dien-6-ol + diphosphate
   note: natural substrates
   ids: MetaCyc RXN-18793; BRENDA BR52623
- 10-epi-cubebol synthase (EC 4.2.3.175): (2E,6E)-farnesyl diphosphate + H2O = 10-epi-cubebol + diphosphate
   note: natural substrates
   ids: MetaCyc RXN-18854; BRENDA BR52639
- hydropyrene synthase (EC 4.2.3.201): Geranylgeranyl diphosphate <=> Hydropyrene + Diphosphate
   note: natural substrates
   ids: MetaCyc RXN-20046; BRENDA BR52751
- hydropyrenol synthase (EC 4.2.3.202): Geranylgeranyl diphosphate + H2O <=> Hydropyrenol + Diphosphate
   note: natural substrates
   ids: MetaCyc RXN-20047; BRENDA BR52752
- isoelisabethatriene synthase (EC 4.2.3.203): geranylgeranyl diphosphate = isoelisabethatriene + diphosphate
   note: natural substrates
   ids: MetaCyc RXN-20048; BRENDA BR52753
- valerianol synthase (EC 4.2.3.204): (2E,6E)-farnesyl diphosphate + H2O = valerianol + diphosphate
   note: natural substrates
   ids: MetaCyc RXN-20455; BRENDA BR52853
-  (EC 4.2.3); myrcene synthase (EC 4.2.3.15): geranyl diphosphate = 2-carene + diphosphate
   note: natural substrates
   ids: MetaCyc RXN-5122,RXN-8577; BRENDA BS368436